Target: SCMH1
Organism: Homo sapiens
Identifier: Q96GD3
Protein name: Polycomb protein SCMH1

Regulation collected from pathway and interaction resources:
1. AR (Androgen receptor) regulates transcription of SCMH1 [HTRIdb; PMID 20610535]
2. Binding partners, no direction known: GMNN [HPRD, SPIKE; PMID 14973489, 16713569]; HK1 [HPRD, SPIKE; PMID 16169070, 16713569]; LYPLA2 [HPRD, SPIKE; PMID 16169070, 16713569]; MOB4 [HPRD, SPIKE; PMID 16169070, 16713569]; PHC2 [HPRD, SPIKE; PMID 16169070, 16713569]; POLR2M [HPRD, SPIKE; PMID 16169070, 16713569]; POLR2M [HPRD, SPIKE; PMID 16169070, 16713569]; TMEM11 [HPRD, SPIKE; PMID 16169070, 17145710]; TOB1 [HPRD, SPIKE; PMID 16169070, 16713569]; UBQLN4 [HPRD, SPIKE; PMID 16713569]

Intercellular roles and location: intracellular